MiRNA-based gene therapy delivered by a thermo-responsive vector for intervertebral disc degeneration (IDD)
MicroRNA-25-3p therapy for intervertebral disc degeneration by targeting the IL-1β/ZIP8/MTF1 signaling pathway with a novel thermo-responsive vector. Yong Huang, et al. Ann Transl Med. 2020 Nov;8(22):1500. PMC7729380, F1

Schematic illustration of miRNA-based gene therapy delivered by a thermo-responsive vector for intervertebral disc degeneration (IDD). (A) The chemical structure of cationic block copolymers: PNIPAM-b-PAsp (DET) and PEG-b-PAsp (DET). (B) The mixed cationic block copolymers (MCBC) PNIPAM-b-PAsp (DET) and PEG-b-PAsp (DET) as vectors for miRNA to form mixed polyplex micelles. With a temperature increase from room temperature (25 °C) to physiological temperature (37 °C), thermo-sensitivity of PNIPAM segments become hydrophobic and form more compact mixed polyplex micelles with hydrophobic and hydrophilic heterogeneous surfaces. The mixed cationic block copolymers delivered miRNA-25-3p for IDD gene therapy.
